Regulated entity: GPR17
Type: protein
Organism: Homo sapiens
Identifier: Q13304
Protein name: Uracil nucleotide/cysteinyl leukotriene receptor

Curated causal relations that act on it:
- 3-(2-Carboxyethyl)-4,6-dichloro-1H-indole-2-carboxylic acid (chemical) up-regulates the activity of GPR17 by chemical activation.
  Evidence (PMID 31160049; Homo sapiens, HEK-293A cell; Ligand-GPCR dataset): Here we systematically quantified ligand-induced interactions between 148 GPCRs and all 11 unique G alpha subunit C-termini. For each receptor, we probed chimeric G alpha subunit activation via a transforming growth factor-alpha (TGF alpha) shedding response in HEK293 cells lacking endogenous Gq/11- and G12/13- signaling.   We defined positive coupling if any member of the subfamily scored LogRAi ≥ -1 and negative coupling if all of the members scored LogRAi < -1 (Figure 3A-B). ROC analysis gives AUC = 0.78 (Figure S4A) when considering high-confidence known coupling data and suggested a threshold of LogRAi ≥ -1.0 for defining true couplings.   The score associated to this interaction has a LogRAi ≥ -1.0.
- GRK2 (G protein-coupled receptor kinase 2) down-regulates the activity of GPR17 by phosphorylation.
  Evidence (PMID 24613411; Homo sapiens): As depicted in Fig. 8 A and B, GRK2 silencing resulted in up-regulation of GPR17 and down-regulation of the mature markers CNPase and MBP, indicating a shift of cells toward a less differentiated stage.Having established that, in primary cultured OPCs, LTD 4 mediated desensitization of GPR17 through the primary recruitment of GRK2, we then asked whether GRK2 pharmacological inhibition had any effects on cysLT promoted cell maturation. These data demonstrate that LTD 4 -induced GPR17 phosphorylation is preferentially mediated by GRK2 and only partially by GRK5, whereas UDP-glucose-mediated receptor phosphorylation exclusively requires the GRK5 isoform.We examined the involvement of GRK2 and GRK5 in agonist induced desensitization of GPR17.